Calcium acetate
KEGG drug group DG01299

## Class
  Gastrointestinal agent
  DG01980  Calcium

## Members
  D00931  Calcium acetate (USP)  <US>
  D02257  Calcium acetate (JAN)
